MNXR171919: reaction in the MetaNetX namespace

Reaction: octadecanoate (MNXM236) + NH4(+) (MNXM729302) = octadecanamide (MNXM65298) + H2O (WATER)
Mass and charge balanced.
Compounds:
- octadecanoate (MNXM236; chebi:25629), C18H35O2, charge -1, SMILES CCCCCCCCCCCCCCCCCC(=O)[O-]
- NH4(+) (MNXM729302; chebi:28938), H4N, charge 1, SMILES [H][N+]([H])([H])[H]
- octadecanamide (MNXM65298; chebi:34900), C18H37NO, charge 0, SMILES CCCCCCCCCCCCCCCCCC(N)=O
- H2O (WATER; mnx:WATER), H2O, charge 0, SMILES [H]O[H]

The same reaction in each source database:
- Rhea 63036: octadecanamide + H2O = octadecanoate + NH4(+)
